Magnesium Matrix Composites Materials on Bone Immune Microenvironment and Osteogenic Mechanism
Regulation of Magnesium Matrix Composites Materials on Bone Immune Microenvironment and Osteogenic Mechanism. Xiaojing Nie, et al. Front Bioeng Biotechnol. 2022;10:842706. PMC8964353, F4

Mg ions promoting osteogenesis may be achieved by activating the MAPK/ERK signaling pathway or promoting osteoblast proliferation and differentiation via Wnt/β-Catenin ().

Automatic matches of the figure's words to Homo sapiens gene names (unchecked): MAPK1, MAPK3, MAPK11, MAPK12, MAPK13, MAPK14, MAPK8, MAPK9, MAPK10, RUNX2, GSK3A, GSK3B, CTNNB1, ALPP, ATHS, SLPI, CCL27, ATRNL1, PDLIM3, NAT10, ASRGL1
